CD79A-CD79B complex
Homo sapiens, CORUM

The CD79A-CD79B complex plays a critical role in B cell development and immune responses. Formation of the CD79A-CD79B complex initiates a signal transduction cascade which leads to internalization of the complex, trafficking to late endosomes and antigen presentation.

Synonyms: IGA-IGB complex; BCR complex
Functions: adaptive immune response; transmembrane signaling receptor activity; plasma membrane
Disease: The CD79A-CD79B complex is an attractive target for the use of antibody-drug conjugates (ADCs) because it is B-cell–specific, expressed in non-Hodgkin lymphomas (NHL), and is trafficked to a lysosomal-like compartment as part of antigen presentation.
Drugs: Using BJAB-luc cells, it was shown that polatuzumab vedotin recognize the CD79A-CD79B complex followed by target-dependent killing of non-Hodgkin lymphoma cell lines in vitro. (PMID: 17374736).
Cell line: in vitro
Purification: electron microscopy
Reference: PMID 35981028

Subunits (2):
- CD79A (CD79a molecule): B-cell antigen receptor complex-associated protein alpha chain; 1 copies
- CD79B (CD79b molecule): B-cell antigen receptor complex-associated protein beta chain; 1 copies
